Drug: Enoxacin hydrate (JP19)
KEGG drug D05461

## Properties
- Formula: (C15H17FN4O3)3. 2H2O
- Exact mass: 996.4065
- Mol weight: 996.99

## Efficacy
- Antibacterial, Nucleic acid biosynthesis inhibitor

## Targets
- DNA gyrase

## Interactions
- CYP inhibition: CYP1A2

## Class
- Antibacterial
- DG01550  Quinolone
- DG01549  Fluoroquinolone
- Metabolizing enzyme inhibitor
- DG01634  CYP1A2 inhibitor

## Classification
- Anatomical Therapeutic Chemical (ATC) classification > J ANTIINFECTIVES FOR SYSTEMIC USE > J01 ANTIBACTERIALS FOR SYSTEMIC USE > J01M QUINOLONE ANTIBACTERIALS > J01MA Fluoroquinolones > J01MA04 Enoxacin
- Drug groups > Antibacterial > DG01550  Quinolone > DG01549  Fluoroquinolone > DG00619  Enoxacin
- Drug groups > Metabolizing enzyme inhibitor > DG01634  CYP1A2 inhibitor > DG00619  Enoxacin
- Antimicrobials > Antibacterials > Nucleic acid synthesis inhibitor > Fluoroquinolone
- Drugs listed in the Japanese Pharmacopoeia > Chemicals
- Drug metabolizing enzymes and transporters [br08309.html] > Drug metabolizing enzymes

## Comment
- ATC code: J01MA04
- Chemical structure group: DG00619

## Cross-references
- CAS: 84294-96-2
- PubChem: 47207130
- LigandBox: D05461
